Pathway: acetyl-CoA biosynthesis
Organism: Thermoanaerobacterium thermosaccharolyticum (strain ATCC 7956 / DSM 571 / NCIMB 9385 / NCA 3814 / NCTC 13789 / WDCM 00135 / 2032) (Clostridium thermosaccharolyticum)

Class: Metabolic intermediate biosynthesis

Sub-pathway: acetyl-CoA from acetate
Step 1 of 2: Acetate kinase, gene ackA (Tthe_1501), UniProt Q59331, EC 2.7.2.1
  acetate + ATP = acetyl phosphate + ADP [RHEA:11352]
  Cofactors: Mg(2+), Mn(2+)
  Location: Cytoplasm
  Function: Catalyzes the formation of acetyl phosphate from acetate and ATP. Can also catalyze the reverse reaction.
  Evidence for the pathway: by sequence model
Step 2 of 2: Phosphate acetyltransferase, gene pta (Tthe_1502), UniProt Q59330, EC 2.3.1.8
  acetyl-CoA + phosphate = acetyl phosphate + CoA [RHEA:19521]
  Location: Cytoplasm
